LexA2 regulon
Xanthomonas campestris pv. campestris str. ATCC 33913, RegPrecise 3

Biological process: SOS response
Effector: DNA damage
Regulator family: LexA
Regulator locus tag: XCC1098
Regulog: LexA2 - Xanthomonadales
Regulator type: Transcription factor
Regulation mode: repressor
Size: 4 genes in 1 operons
Method: comparative genomics reconstruction; positions are relative to the first gene's start codon

Regulated operons:
Operon lexA2-imuA-imuB-dnaE2
  Site: GTGTACAAATGTACAC at -40 (score 6.9)
  lexA2 (XCC1098): SOS-response repressor and protease LexA (EC 3.4.21.88)
  imuA (XCC1099): Predicted RecA/RadA recombinase
  imuB (XCC1100): DNA polymerase-like protein PA0670
  dnaE2 (XCC1101): DNA polymerase III alpha subunit (EC 2.7.7.7)
